High-throughput cluster 255
Organism: Saccharomyces cerevisiae S288C
Source: YHTP2008, clusters from affinity purification and mass spectrometry

Subunits:
- OPI1
- SCS2